Pathway figure: The in vitro activities of the cyl enzymes support their involvement in cylindrocyclophane production A
Paper: PMC6853628
